Curated chemical-gene interactions, Comparative Toxicogenomics Database
Organism: Homo sapiens

Interactions in context:
- TUBA4A mutant form results in increased abundance of the compound (PMID 28478440)
- the compound inhibits the reaction [Zinc binds to XPA protein] (PMID 15265038)

Compound: Selenium Compounds (MeSH D018036)
